Relations of Homo sapiens beta-D-Gal-(1->4)-beta-D-GlcNAc-(1->3)-beta-D-Gal-(1->4)-beta-D-GlcNAc-(1->3)-beta-D-Gal-(1->4)-beta-D-GlcNAc-(1->3)-beta-D-Gal-(1->4)-beta-D-Glc-(1<->1')-Cer in Recon X, through Pathway Commons
Pathway Commons derived these pairs by rule from the database's reactions. Any PMIDs belong to those reactions, and may not test the pair.

beta-D-Gal-(1->4)-beta-D-GlcNAc-(1->3)-beta-D-Gal-(1->4)-beta-D-GlcNAc-(1->3)-beta-D-Gal-(1->4)-beta-D-GlcNAc-(1->3)-beta-D-Gal-(1->4)-beta-D-Glc-(1<->1')-Cer is produced from UDP-D-galactose(2-) [PMID 10072769].
beta-D-Gal-(1->4)-beta-D-GlcNAc-(1->3)-beta-D-Gal-(1->4)-beta-D-GlcNAc-(1->3)-beta-D-Gal-(1->4)-beta-D-GlcNAc-(1->3)-beta-D-Gal-(1->4)-beta-D-Glc-(1<->1')-Cer is used to produce beta-D-Gal-(1->4)-beta-D-GlcNAc-(1->3)-[alpha-L-Fuc-(1->2)-beta-D-Gal-(1->4)-beta-D-GlcNAc-(1->6)]-beta-D-Gal-(1->4)-beta-D-GlcNAc-(1->3)-beta-D-Gal-(1->4)-beta-D-Glc-(1<->1')-Cer [PMID 10386598].
beta-D-Gal-(1->4)-beta-D-GlcNAc-(1->3)-beta-D-Gal-(1->4)-beta-D-GlcNAc-(1->3)-beta-D-Gal-(1->4)-beta-D-GlcNAc-(1->3)-beta-D-Gal-(1->4)-beta-D-Glc-(1<->1')-Cer reacts with GDP-L-fucose(2-) [PMID 10386598].